ZSCAN25 (zinc finger and SCAN domain containing 25)
Homo sapiens, CollecTRI2

Regulator class: DNA-binding transcription factor
Content: signed links from curated resources and from text mining of abstracts (ExTRI2); counts in brackets are statements of an increase or a decrease

Repressed targets (1):
- TP53 (tumor protein p53): ExTRI2; PMID 35227287
